Pathway figure: Expanding TOR Complex 2 Signaling: Emerging Regulators and New Connections
Paper: Expanding TOR Complex 2 Signaling: Emerging Regulators and New Connections. Peng An, et al. Front Cell Dev Biol. 2021;9:713806. PMC8363310, F3
Possible Homo sapiens genes, matched automatically to the figure's text: CD44, SAV1, LATS1, LATS2, MST1, PTEN, AMOTL2, RICTOR, MTOR, MLST8, RAC1, SGK1, CTNNB1, MYC
Possible Mus musculus genes, matched automatically to the figure's text: Cd44, Sav1, Lats1, Lats2, Mst1, Ve, Pten, Amotl2, am, Rictor, Mtor, Mlst8, Wnt3a, Rac1, Sgk1, Ctnnb1, Myc

Caption: Regulation of mTORC2 activity through crosstalk with other signaling pathways, including Hippo, WNT, and Notch, which act both upstream and downstream of mTORC2. During Hippo inactivation, active and hypophosphorylated YAP translocates to the nucleus and promotes expression of miR-29. The miR-29 targets PTEN mRNA and inhibits its translation, which leads to increased levels of PIP3 and activation of both mTORC1 and mTORC2. Another key component of the Hippo pathway, Mst1, phosphorylates and inactivates FOXO1 and substrates of mTORC2-Akt, and thereby regulates mTORC2 downstream signaling. mTORC2 is activated by WNT in a manner dependent on the small GTPase RAC1. Notch signaling promotes mTORC2 activation possibly through PINK1 and mitochondria.
